MNXR181822: aldehyde dehydrogenase [NAD(P)+]

Reaction: decanoate + NADH = (2E)-geranial + NAD(+) + H2O
Not balanced or not checked.
Compounds:
- decanoate (MNXM1043; chebi:27689), C10H19O2, charge -1, SMILES CCCCCCCCCC(=O)[O-]
- NADH (MNXM10; chebi:57945), C21H27N7O14P2, charge -2, SMILES NC(=O)C1=CN([C@@H]2O[C@H](COP(=O)([O-])OP(=O)([O-])OC[C@H]3O[C@@H](N4C=NC5=C4N=CN=C5N)[C@H](O)[C@@H]3O)[C@@H](O)[C@H]2O)C=CC1
- (2E)-geranial (MNXM1368412; chebi:16980), C10H16O, charge 0, SMILES CC(C)=CCC/C(C)=C/C=O
- NAD(+) (MNXM8; chebi:57540), C21H26N7O14P2, charge -1, SMILES NC(=O)C1=CC=C[N+]([C@@H]2O[C@H](COP(=O)([O-])OP(=O)([O-])OC[C@H]3O[C@@H](N4C=NC5=C4N=CN=C5N)[C@H](O)[C@@H]3O)[C@@H](O)[C@H]2O)=C1
- H2O (WATER; mnx:WATER), H2O, charge 0, SMILES [H]O[H]
EC numbers: 1.2.1.5 (aldehyde dehydrogenase [NAD(P)(+)])

The same reaction in each source database:
- ModelSEED rxn36507 (aldehyde dehydrogenase [NAD(P)+]; ALDEHYDE-DEHYDROGENASE-NADORNOP+-RXN.c.metaexp.CPD-3617_GERANIAL_NAD_NADH; ALDH; aldehyde:NAD(P)+ oxidoreductase): H2O + NAD + 2 H+ + Geranial = NADH + Decanoate
